Use1 (MGI:MGI:1914273)
Organism: Mus musculus
Type: Gene Ontology causal activity model

Annotated activities:
- Use1 acts causally upstream of or within endoplasmic reticulum organization (occurs in brain; occurs in CNS neuron (sensu Vertebrata)) [mutant phenotype: PMID 19188447]
- Use1 acts causally upstream of or within endoplasmic reticulum tubular network organization (occurs in fibroblast) [mutant phenotype: PMID 19188447]
- Use1 acts causally upstream of or within regulation of ER to Golgi vesicle-mediated transport [mutant phenotype: PMID 19188447]